Transcription factor: FOXO3 (forkhead box O3)
Organism: Homo sapiens
Source: CollecTRI
Content: signed transcription factor to target gene interactions collected from curated and text-mined resources

Activated targets (95):
- KDR (kinase insert domain receptor): TFactS; PMID 16100571
- SOCS3 (suppressor of cytokine signaling 3): ExTRI, NTNU curated; PMID 17609438
- STAB1 (stabilin 1): TFactS; PMID 16100571
- TGFB2 (transforming growth factor beta 2): GEREDB; PMID 12011061
- HOXA5 (homeobox A5): TFactS; PMID 16100571
- PINK1 (PTEN induced kinase 1): TFactS; PMID 0, 19276113
- SDC2 (syndecan 2): ExTRI, NTNU curated; PMID 22550000
- BCL2L11 (BCL2 like 11): DoRothEA-A, ExTRI, GEREDB, NTNU curated, SIGNOR, TFactS, TRRUST; PMID 12913110, 14527951, 14981546, 15674333, 15688014, 16373335, 17618288, 17626006, 19623194, 19690465, 20231287, 21164521 and 4 more
- CDH1 (cadherin 1): ExTRI, NTNU curated; PMID 21138866
- CDKN1A (cyclin dependent kinase inhibitor 1A): ExTRI, GEREDB, NTNU curated; PMID 16908841, 18005957, 18312651, 20671123, 21249150
- DKK1 (dickkopf Wnt signaling pathway inhibitor 1): TFactS; PMID 16100571
- BBC3 (BCL2 binding component 3): ExTRI, TFactS, TRRUST; PMID 16801400, 20978166, 21654193, 24567336
- NR2C2 (nuclear receptor subfamily 2 group C member 2): ExTRI, NTNU curated; PMID 18388194
- SATB1 (SATB homeobox 1): TFactS; PMID 12351634
- TSPAN7 (tetraspanin 7): TFactS; PMID 19896444
- MMP3 (matrix metallopeptidase 3): GEREDB; PMID 18063811
- NOS2 (nitric oxide synthase 2): ExTRI, GEREDB; PMID 16687394
- SIRT1 (sirtuin 1): ExTRI, NTNU curated, TRRUST; PMID 15604409, 20816089, 23262029, 23525956
- SAT1 (spermidine/spermine N1-acetyltransferase 1): TFactS; PMID 12351634
- BNIP3L (BCL2 interacting protein 3 like): TFactS; PMID 12351634
- MMP10 (matrix metallopeptidase 10): TFactS; PMID 16100571
- ESR1 (estrogen receptor 1): DoRothEA-A, ExTRI, NTNU curated; PMID 16807346, 16809346, 17575143, 24062311
- TGFBR2 (transforming growth factor beta receptor 2): ExTRI, NTNU curated; PMID 12011061
- FOXO4 (forkhead box O4): ExTRI, GEREDB, TFactS; PMID 19244250
- RUNX2 (RUNX family transcription factor 2): ExTRI, NTNU curated; PMID 21713995
- HBP1 (HMG-box transcription factor 1): TFactS; PMID 12351634
- HMGCR (3-hydroxy-3-methylglutaryl-CoA reductase): TFactS; PMID 16100571
- CD55 (CD55 molecule (Cromer blood group)): TFactS; PMID 12351634
- IDH1 (isocitrate dehydrogenase (NADP(+)) 1): SIGNOR; PMID 25648147
- CDKN1B (cyclin dependent kinase inhibitor 1B): ExTRI, GEREDB, IntAct, SIGNOR; PMID 10783894, 11094066, 14981546, 15100294, 17522055, 18312651, 18393360, 18593906, 18687691, 18787071, 19168439, 19244250 and 5 more
- SIRT6 (sirtuin 6): ExTRI, TRRUST; PMID 20816089
- ID2 (inhibitor of DNA binding 2): TFactS; PMID 16100571
- SERPINE1 (serpin family E member 1): ExTRI, GEREDB, NTNU curated; PMID 19608644
- GALT (galactose-1-phosphate uridylyltransferase): ExTRI, GEREDB, SIGNOR, TRRUST; PMID 17975019
- SESN3 (sestrin 3): ExTRI, NTNU curated; PMID 23801966
- GTF2I (general transcription factor IIi): TFactS; PMID 12351634
- PIK3CA (phosphatidylinositol-4,5-bisphosphate 3-kinase catalytic subunit alpha): ExTRI, TFactS, TRRUST; PMID 18644865, 19299143
- CITED2 (Cbp/p300 interacting transactivator with ED-rich tail 2): ExTRI, SIGNOR, TFactS; PMID 17353275, 18158893
- ABCB1 (ATP binding cassette subfamily B member 1): ExTRI, GEREDB; PMID 18347152
- GRB14 (growth factor receptor bound protein 14): TFactS; PMID 12351634
- FASLG (Fas ligand): ExTRI, GEREDB, SIGNOR, TRRUST; PMID 10102273, 11756562, 14701673, 15895074, 19690465, 20051626, 20371612, 20671123
- ATP8A1 (ATPase phospholipid transporting 8A1): TFactS; PMID 12351634
- PRDX3 (peroxiredoxin 3): ExTRI, NTNU curated; PMID 18195003
- CBLB (Cbl proto-oncogene B): TFactS; PMID 12351634
- CDKN2D (cyclin dependent kinase inhibitor 2D): TFactS; PMID 17873901
- BMP4 (bone morphogenetic protein 4): TFactS; PMID 16100571
- FBXO32 (F-box protein 32): DoRothEA-A, ExTRI, GEREDB, HTRI, SIGNOR; PMID 15109499, 15781459, 17053067, 18226221, 18644837, 21798082
- STK11 (serine/threonine kinase 11): DoRothEA-A, ExTRI, NTNU curated, SIGNOR; PMID 22412893, 22848740
- SOD2 (superoxide dismutase 2): DoRothEA-A, ExTRI, TFactS; PMID 12239572, 15308628, 15674333, 24068327, 24339251
- SIRT2 (sirtuin 2): TFactS; PMID 19896444
- PDGFB (platelet derived growth factor subunit B): TFactS; PMID 16100571
- SERPINE2 (serpin family E member 2): ExTRI, NTNU curated; PMID 19608644
- FOXO1 (forkhead box O1): ExTRI, GEREDB, NTNU curated, TFactS; PMID 16100571, 18202312, 19244250, 19690465, 23509296
- JAK1 (Janus kinase 1): TFactS; PMID 12351634
- MYOD1 (myogenic differentiation 1): SIGNOR, TFactS; PMID 18854138
- CDKN1C (cyclin dependent kinase inhibitor 1C): ExTRI, GEREDB; PMID 18312651
- IGFBP3 (insulin like growth factor binding protein 3): ExTRI, NTNU curated; PMID 16690749
- AR (androgen receptor): DoRothEA-A, ExTRI, HTRI, TRRUST; PMID 16061480, 17522055, 18687691
- TNFAIP8 (TNF alpha induced protein 8): TFactS; PMID 12351634
- TMEFF2 (transmembrane protein with EGF like and two follistatin like domains 2): TFactS; PMID 19896444
- CDKN2B (cyclin dependent kinase inhibitor 2B): ExTRI, TFactS, TRRUST; PMID 17873901, 19419955
- OGT (O-linked N-acetylglucosamine (GlcNAc) transferase): TFactS; PMID 12351634
- EGR1 (early growth response 1): GEREDB; PMID 20862322
- ARC (activity regulated cytoskeleton associated protein): ExTRI, NTNU curated; PMID 23382383
- SMAD4 (SMAD family member 4): TFactS; PMID 12351634
- BCL6 (BCL6 transcription repressor): DoRothEA-A, ExTRI, HTRI, TRRUST; PMID 15509806, 18226221
- CXCR4 (C-X-C motif chemokine receptor 4): TFactS; PMID 16100571
- HPGD (15-hydroxyprostaglandin dehydrogenase): TFactS; PMID 12351634
- CXCL12 (C-X-C motif chemokine ligand 12): CytReg; PMID 25453873
- ANGPT2 (angiopoietin 2): ExTRI, TFactS; PMID 16100571
- RBL2 (RB transcriptional corepressor like 2): DoRothEA-A, SIGNOR, TFactS; PMID 11884591, 16493026
- TSC1 (TSC complex subunit 1): SIGNOR; PMID 20371605
- FOXO3 (forkhead box O3): IntAct, SIGNOR; PMID 20072126, 22848740
- CCNG2 (cyclin G2): DoRothEA-A, ExTRI, HTRI, NTNU curated, TFactS; PMID 1235163414966295, 14966295, 16493026, 18226221, 21532621
- TXNIP (thioredoxin interacting protein): DoRothEA-A, ExTRI, GEREDB, HTRI, TRRUST; PMID 18226221, 19690465, 20656682
- GADD45A (growth arrest and DNA damage inducible alpha): ExTRI, GEREDB, TFactS; PMID 11964479, 12048180, 15721278, 18845647, 21835778
- DST (dystonin): TFactS; PMID 12351634
- KLF4 (KLF transcription factor 4): TFactS; PMID 18375530
- IRS2 (insulin receptor substrate 2): ExTRI, IntAct, NTNU curated; PMID 21933986, 22563476, 27451907
- FXYD3 (FXYD domain containing ion transport regulator 3): TFactS; PMID 12351634
- PNRC1 (proline rich nuclear receptor coactivator 1): TFactS; PMID 12351634
- SOST (sclerostin): TFactS; PMID 19896444
- SFRP1 (secreted frizzled related protein 1): TFactS; PMID 19896444
- TXN (thioredoxin): ExTRI, NTNU curated; PMID 19592618, 20398632
- BTG1 (BTG anti-proliferation factor 1): ExTRI, GEREDB, HTRI, TFactS; PMID 14734530, 18226221
- TSC22D3 (TSC22 domain family member 3): ExTRI, NTNU curated, SIGNOR; PMID 15031210, 15705665
- SFRP2 (secreted frizzled related protein 2): TFactS; PMID 19896444
- DAAM1 (dishevelled associated activator of morphogenesis 1): TFactS; PMID 12351634
- CAT (catalase): ExTRI, GEREDB; PMID 18195003, 18772130, 19324885
- DIO2 (iodothyronine deiodinase 2): SIGNOR; PMID 20978344
- CTSL (cathepsin L): GEREDB; PMID 19221466
- PPARGC1A (PPARG coactivator 1 alpha): ExTRI, GEREDB, NTNU curated, TFactS; PMID 17390079, 19324885, 20547753
- TRIM63 (tripartite motif containing 63): ExTRI, SIGNOR; PMID 21798082, 22531926, 24920680
- TNFSF10 (TNF superfamily member 10): CytReg, DoRothEA-A, ExTRI, IntAct, NTNU curated, TFactS, TRRUST; PMID 12351634, 12750477, 23630076, 27451907
- TLE4 (TLE family member 4, transcriptional corepressor): TFactS; PMID 12351634

Repressed targets (32):
- APP (amyloid beta precursor protein): GEREDB; PMID 19076455
- ASPM (assembly factor for spindle microtubules): TFactS; PMID 19896444
- BIRC5 (baculoviral IAP repeat containing 5): ExTRI, GEREDB, TRRUST; PMID 18426407, 19211844, 19470765, 22056878
- BMP15 (bone morphogenetic protein 15): GEREDB; PMID 17164425
- CCND1 (cyclin D1): ExTRI, TFactS; PMID 12391153, 21294163
- CCND2 (cyclin D2): ExTRI, NTNU curated, TFactS, TRRUST; PMID 12391153, 15509806
- CFH (complement factor H): ExTRI, NTNU curated; PMID 17558024
- COL13A1 (collagen type XIII alpha 1 chain): TFactS; PMID 16100571
- CXCL8 (C-X-C motif chemokine ligand 8): TFactS; PMID 16100571
- DOK5 (docking protein 5): ExTRI, GEREDB; PMID 19800350
- ELK3 (ETS transcription factor ELK3): TFactS; PMID 16100571
- FOXM1 (forkhead box M1): ExTRI, GEREDB, TRRUST; PMID 19276163
- GJA1 (gap junction protein alpha 1): GEREDB; PMID 17164425
- GJA4 (gap junction protein alpha 4): GEREDB; PMID 17164425
- HIF1A (hypoxia inducible factor 1 subunit alpha): ExTRI, GEREDB; PMID 18268343
- ID1 (inhibitor of DNA binding 1): DoRothEA-A, ExTRI, TFactS; PMID 16100571, 17132628
- IL6 (interleukin 6): GEREDB; PMID 19363483
- KCNJ8 (potassium inwardly rectifying channel subfamily J member 8): GEREDB; PMID 18202312
- KITLG (KIT ligand): TFactS; PMID 19896444
- MYOCD (myocardin): ExTRI, GEREDB, NTNU curated, TRRUST; PMID 18772130, 23554919
- NOS3 (nitric oxide synthase 3): ExTRI, TFactS; PMID 16100571
- NOTCH1 (notch receptor 1): SIGNOR; PMID 24749067
- NOTCH3 (notch receptor 3): SIGNOR; PMID 24749067
- PLAU (plasminogen activator, urokinase): ExTRI, TFactS; PMID 18239069
- PRNP (prion protein (Kanno blood group)): ExTRI, NTNU curated; PMID 23967259
- SEMA3F (semaphorin 3F): TFactS; PMID 16100571
- SKP2 (S-phase kinase associated protein 2): ExTRI, NTNU curated; PMID 22310285
- TWIST1 (twist family bHLH transcription factor 1): NTNU curated; PMID 21138866
- VASP (vasodilator stimulated phosphoprotein): TFactS; PMID 16100571
- VEGFA (vascular endothelial growth factor A): ExTRI, NTNU curated, TRRUST; PMID 21860419
- VMP1 (vacuole membrane protein 1): GOA; PMID 20371612
- YBX1 (Y-box binding protein 1): NTNU curated; PMID 21138866

Targets with no sign in the literature, counted as activated by default (70):
- ABCC8 (ATP binding cassette subfamily C member 8): ExTRI; PMID 16687394
- AKT1 (AKT serine/threonine kinase 1): ExTRI; PMID 11278373, 19424579, 21752881, 22539004, 23517348
- AKT2 (AKT serine/threonine kinase 2): ExTRI; PMID 19933843
- ANG (angiogenin): NTNU curated; PMID 16100571
- ATM (ATM serine/threonine kinase): ExTRI, GEREDB, NTNU curated; PMID 18344987, 18424439
- BNIP3 (BCL2 interacting protein 3): ExTRI; PMID 20181828
- CASP1 (caspase 1): GEREDB; PMID 20211690
- CASP3 (caspase 3): GEREDB; PMID 19807657, 20211690
- CASP8 (caspase 8): GEREDB; PMID 19807657
- CASP9 (caspase 9): GEREDB; PMID 19807657
- CAV1 (caveolin 1): ExTRI; PMID 24047697
- CCN1 (cellular communication network factor 1): ExTRI, NTNU curated; PMID 17234971
- CFLAR (CASP8 and FADD like apoptosis regulator): ExTRI, NTNU curated; PMID 18391984
- CYLD (CYLD lysine 63 deubiquitinase): ExTRI; PMID 18431742
- DAB2 (DAB adaptor protein 2): TFactS; PMID 18239069
- DDIT3 (DNA damage inducible transcript 3): HTRI; PMID 18226221
- DGKA (diacylglycerol kinase alpha): ExTRI; PMID 22890845
- EGFR (epidermal growth factor receptor): ExTRI; PMID 21109589
- FGFR1 (fibroblast growth factor receptor 1): ExTRI; PMID 21860419
- FOXP3 (forkhead box P3): ExTRI, IntAct, NTNU curated; PMID 20439537, 20467422
- GBP2 (guanylate binding protein 2): TFactS; PMID 18239069
- GCC2 (GRIP and coiled-coil domain containing 2): TFactS; PMID 18239069
- GSK3B (glycogen synthase kinase 3 beta): ExTRI; PMID 18687691
- HAND2 (heart and neural crest derivatives expressed 2): TFactS; PMID 18239069
- HEY2 (hes related family bHLH transcription factor with YRPW motif 2): ExTRI; PMID 18388864
- HMGCS2 (3-hydroxy-3-methylglutaryl-CoA synthase 2): ExTRI, GEREDB, NTNU curated; PMID 12027802
- HSPA1A (heat shock protein family A (Hsp70) member 1A): GEREDB; PMID 15784720
- HSPA4 (heat shock protein family A (Hsp70) member 4): ExTRI; PMID 18644837
- IFI27 (interferon alpha inducible protein 27): HTRI; PMID 17522055
- IFNB1 (interferon beta 1): ExTRI, NTNU curated; PMID 22531926
- IKZF2 (IKAROS family zinc finger 2): IntAct; PMID 20072126
- IL2 (interleukin 2): GEREDB; PMID 15031210
- INS (insulin): ExTRI; PMID 12027802, 16840535, 19608644, 22563476
- IRF7 (interferon regulatory factor 7): ExTRI, NTNU curated; PMID 22982991
- KLF6 (KLF transcription factor 6): HTRI; PMID 18226221
- KLHL24 (kelch like family member 24): HTRI; PMID 18226221
- MAPK8 (mitogen-activated protein kinase 8): ExTRI; PMID 24134840
- MFGE8 (milk fat globule EGF and factor V/VIII domain containing): ExTRI; PMID 22914323
- MIR21 (microRNA 21): ExTRI; PMID 20371612
- MMP1 (matrix metallopeptidase 1): TFactS; PMID 18239069
- MMP9 (matrix metallopeptidase 9): ExTRI; PMID 23636809
- MSRA (methionine sulfoxide reductase A): GEREDB; PMID 19747232
- MSTN (myostatin): IntAct; PMID 24035192
- NFKB1 (nuclear factor kappa B subunit 1): ExTRI; PMID 24068327
- NT5E (5'-nucleotidase ecto): IntAct; PMID 20072126
- PDK4 (pyruvate dehydrogenase kinase 4): ExTRI, NTNU curated; PMID 15047604
- PHLDA1 (pleckstrin homology like domain family A member 1): TFactS; PMID 18239069
- PIK3C3 (phosphatidylinositol 3-kinase catalytic subunit type 3): ExTRI; PMID 11278373, 18388194
- PIK3IP1 (phosphoinositide-3-kinase interacting protein 1): ExTRI, NTNU curated; PMID 22935140
- PIK3R1 (phosphoinositide-3-kinase regulatory subunit 1): ExTRI; PMID 19056725, 21752881
- PRKAA1 (protein kinase AMP-activated catalytic subunit alpha 1): ExTRI; PMID 17711846, 22848740, 24257750
- PRKAA2 (protein kinase AMP-activated catalytic subunit alpha 2): ExTRI; PMID 22848740
- ROS1 (ROS proto-oncogene 1, receptor tyrosine kinase): ExTRI; PMID 22349704
- RUNX1 (RUNX family transcription factor 1): ExTRI; PMID 19494111
- SCG5 (secretogranin V): TFactS; PMID 18239069
- SELENOP (selenoprotein P): ExTRI, NTNU curated; PMID 24257750
- SIRT3 (sirtuin 3): ExTRI; PMID 24339251
- SLC2A1 (solute carrier family 2 member 1): ExTRI, NTNU curated; PMID 18268343
- SOD1 (superoxide dismutase 1): ExTRI; PMID 18195003
- SRC (SRC proto-oncogene, non-receptor tyrosine kinase): ExTRI; PMID 18687691
- STAT5A (signal transducer and activator of transcription 5A): ExTRI; PMID 23262295
- TFF1 (trefoil factor 1): ExTRI; PMID 19933843
- TNF (tumor necrosis factor): GEREDB; PMID 19363483
- TNFRSF1A (TNF receptor superfamily member 1A): ExTRI; PMID 19473970
- TNFRSF1B (TNF receptor superfamily member 1B): ExTRI, GEREDB, NTNU curated; PMID 19473970
- TP53 (tumor protein p53): ExTRI; PMID 19427386
- TSPAN9 (tetraspanin 9): TFactS; PMID 18239069
- VEGFB (vascular endothelial growth factor B): TRRUST; PMID 21860419
- ZBTB1 (zinc finger and BTB domain containing 1): HTRI; PMID 18226221
- ZNF385D (zinc finger protein 385D): TFactS; PMID 18239069
